Pathway figure: Model of vitamin E-mediated cell survival in ECM detached cells
Paper: Organoids Increase the Predictive Value of in vitro Cancer Chemoprevention Studies for in vivo Outcome. Rose N. Njoroge, et al. Front Oncol. 2019;9:77. PMC6391333, Figure 2
Text mining of the figure suggests these Homo sapiens genes: PDHA2, PDHB, CHPT1, DLAT, PDHX, PDHA1, DLD

Caption: Model of vitamin E-mediated cell survival in ECM detached cells. Due to loss of integrin and PI3K signaling, cell detachment from the ECM results in the reduced expression of glucose transporters and low glucose uptake (shown in broken lines and gray boxes). This decreases ATP production and cell survival. Moreover, low NADPH generation through attenuated PPP flux leads to ROS accumulation which can induce cell death. ROS also inhibits fatty acid beta-oxidation (FAO) an alternative ATP generation pathway under glucose limiting conditions. However, treating detached cells with exogenous antioxidants like vitamin E neutralizes ROS which activates FAO increasing cell survival. Attenuating FAO using etomoxir which inhibits carnitine palmitoyltransferase (CPT1), FAO's rate limiting enzyme, abrogates vitamin E's ATP rescue ultimately diminishing cell survival.
